MNXR144428: procollagen galactosyltransferase

Reaction: UDP (MNXM1102128) + procollagen 5-(D-galactosyloxy)-L-lysine (MNXM21206) = UDP-alpha-D-galactose (MNXM1104754) + (5R)-5-hydroxy-L-lysine (MNXM730023)
Not balanced or not checked.
Compounds:
- UDP (MNXM1102128; chebi:58223), C9H11N2O12P2, charge -3, SMILES O=C1C=CN([C@@H]2O[C@H](COP(=O)([O-])OP(=O)([O-])[O-])[C@@H](O)[C@H]2O)C(=O)N1
- procollagen 5-(D-galactosyloxy)-L-lysine (MNXM21206; chebi:16687)
- UDP-alpha-D-galactose (MNXM1104754; chebi:66914), C15H22N2O17P2, charge -2, SMILES O=C1C=CN([C@@H]2O[C@H](COP(=O)([O-])OP(=O)([O-])O[C@H]3O[C@H](CO)[C@H](O)[C@H](O)[C@H]3O)[C@@H](O)[C@H]2O)C(=O)N1
- (5R)-5-hydroxy-L-lysine (MNXM730023; chebi:58357), C6H15N2O3, charge 1, SMILES [NH3+]C[C@H](O)CC[C@H]([NH3+])C(=O)[O-]
EC numbers: 2.4.1.50 (procollagen galactosyltransferase)

The same reaction in each source database:
- SABIO-RK 3185: UDPgalactose + 5-Hydroxy-L-lysine = UDP + Procollagen 5-(D-galactosyloxy)-L-lysine
